ZIC1
Organism: Homo sapiens
Identifier: Q15915
Protein name: Zinc finger protein ZIC 1

Regulation collected from pathway and interaction resources:
LMX1B (LIM homeobox transcription factor 1-beta) represses transcription of ZIC1 [ExTRI, NTNU.Curated; PMID 15229182]
Binding partners, no direction known: GLI2 [HPRD, SPIKE; PMID 11238441]

Intercellular roles and location: intracellular